cuminaldehyde
Danio rerio, Comparative Toxicogenomics Database, MeSH C007165

Effects on cell and tissue processes:
- [[Cadmium co-treated with [Polypropylenes results in increased abundance of Microplastics]] affects metabolic process] which results in increased abundance of cuminaldehyde, in Intestines (PMID 39288879)
- [[Cadmium co-treated with [Polyvinyl Chloride results in increased abundance of Microplastics]] affects metabolic process] which results in increased abundance of cuminaldehyde, in Intestines (PMID 39288879)
